mouse condensin T-Cell mitosis
Organism: Mus musculus
Type: Gene Ontology causal activity model

Activities:
1. activity of Ncaph2 [mutant phenotype: PMID 27737961]
   part of: mitotic sister chromatid separation (occurs in double-positive, alpha-beta thymocyte) [PMID 27737961]

Gene products: Ncaph2